# 8-Chloro-2,7-dibenzofurandiol
KEGG compound C15242
Also called: 3,8-Dihydroxy-2-chlorodibenzofuran

Properties:
  Formula: C12H7ClO3
  Exact mass: 234.0084
  Mol weight: 234.6352

Cross-references:
  PubChem: 17396239
  ChEBI: 79744
  NIKKAJI: J2.791.381D
